Reaction: 2 H+ + 2 NADPH + 2-Hydroxy-1,4-naphthoquinone <-> 2 NADP+ + 2-Hydroxy-hydronaphthoquinone (SABIO-RK)
MetaNetX Reaction: MNXR129909

Rattus norvegicus: thioredoxin-disulfide reductase (EC 1.8.1.9), Txnrd1 (O89049). Source: Interactions of quinones with thioredoxin reductase: a challenge to the antioxidant role of the mammalian selenoprotein (PMID 14604985).
  NADPH + H+ + 2-Hydroxy-1,4-naphthoquinone => NADP+ + 2-Hydroxy-hydronaphthoquinone; rate law Ping Pong; recombinant; pH 7, 25 °C; concentration(2-Hydroxy-1,4-naphthoquinone) 0 to 5e-05 M, kcat 0.04 ± 0.01 s^-1, kcat/Km(2-Hydroxy-1,4-naphthoquinone) 700 ± 100 M^-1 s^-1